Pathway: pyridoxine 5'-phosphate biosynthesis
Organism: Synechococcus sp. (strain JA-2-3B'a(2-13)) (Cyanobacteria bacterium Yellowstone B-Prime)

Class: Cofactor biosynthesis

Sub-pathway: pyridoxine 5'-phosphate from D-erythrose 4-phosphate
Step 4 of 5: 4-hydroxythreonine-4-phosphate dehydrogenase, gene pdxA (CYB_1766), UniProt Q2JKQ8, EC 1.1.1.262
  4-(phosphooxy)-L-threonine + NAD(+) = 3-amino-2-oxopropyl phosphate + CO2 + NADH [RHEA:32275]
  Cofactors: a divalent metal cation
  Location: Cytoplasm
  Evidence for the pathway: by sequence model
Step 5 of 5: Pyridoxine 5'-phosphate synthase, gene pdxJ (CYB_0455), UniProt Q2JP46, EC 2.6.99.2
  3-amino-2-oxopropyl phosphate + 1-deoxy-D-xylulose 5-phosphate = pyridoxine 5'-phosphate + phosphate + 2 H2O + H(+) [RHEA:15265]
  Location: Cytoplasm
  Evidence for the pathway: by sequence model
